gibberellin inactivation I (2β-hydroxylation)

Source: MetaCyc pathway diagram

Identifier: PWY-102

Processes:
1. O2 + 2-oxoglutarate + gibberellin A20 => CO2 + gibberellin A29 + succinate
   catalysed by: gibberellin 2-oxidase
2. 2-oxoglutarate + O2 + gibberellin A29 => gibberellin A29-catabolite + succinate + CO2 + H+ + H2O
   catalysed by: gibberellin 2-oxidase
3. gibberellin A1 + 2-oxoglutarate + O2 => succinate + CO2 + gibberellin A8
   catalysed by: gibberellin 2-oxidase
4. gibberellin A8 + O2 + 2-oxoglutarate => CO2 + succinate + H+ + H2O + gibberellin A8-catabolite
   catalysed by: gibberellin 2-oxidase
5. gibberellin A9 + 2-oxoglutarate + O2 => gibberellin A51 + CO2 + succinate
   catalysed by: gibberellin 2-oxidase
6. O2 + 2-oxoglutarate + gibberellin A51 => H+ + H2O + gibberellin A51-catabolite + succinate + CO2
   catalysed by: gibberellin 2-oxidase
7. 2-oxoglutarate + O2 + gibberellin A4 => succinate + CO2 + gibberellin A34
   catalysed by: gibberellin 2-oxidase; gibberellin 3-oxidase (multifunctional); gibberellin 2β,3β-hydroxylase
8. O2 + 2-oxoglutarate + gibberellin A34 => gibberellin A34-catabolite + H2O + H+ + succinate + CO2
   catalysed by: gibberellin 2-oxidase
9. gibberellin A12 + O2 + 2-oxoglutarate => gibberellin A110 + CO2 + succinate
   catalysed by: gibberellin 2-oxidase
10. O2 + gibberellin A53 + 2-oxoglutarate => succinate + gibberellin A97 + CO2
   catalysed by: gibberellin 2-oxidase
11. 2 H+ + 2-oxoglutarate + GA44 + O2 => CO2 + gibberellin A98 + succinate
   catalysed by: gibberellin 2-oxidase
